One subsystem of Recon3D flux-consistent model, a genome-scale metabolic model of Homo sapiens, version 3.01: 12 reactions.

- Glycocholate + Beta-Glucans → Beta Glucan-Glycocholate Complex in the extracellular space. Binding of Betaglucans with Glycocholate, no gene assigned. PMID 17251929, 18302966. oxidized beta glucan forms binds the bile acids more effectively. beta glucan binds bile acids and leads to enhanced excretion, there by the 7-alpha hydroxylase pathway is activated laeding to increased cholesterol catabolism for synthesis of more bile acids (regulates cholesterol metabolism). however the decreased serum cholesterol levels are brought about by many other cumulative effects (water unstirred action of dieatary fibres, glycemic role etc) (PMID: 18302966, Gunness P, Gidley MJ. (2010). Food & Function 1: 149-55).
- Taurocholic acid + Beta-Glucans → Beta Glucan-Taurocholic Acid Complex in the extracellular space. Binding of Betaglucans with Taurocholate, no gene assigned. PMID 17251929, 18302966. oxidized beta glucan forms binds the bile acids more effectively. beta glucan binds bile acids and leads to enhanced excretion, there by the 7-alpha hydroxylase pathway is activated laeding to increased cholesterol catabolism for synthesis of more bile acids (regulates cholesterol metabolism). however the decreased serum cholesterol levels are brought about by many other cumulative effects (water unstirred action of dieatary fibres, glycemic role etc) (PMID: 18302966, Gunness P, Gidley MJ. (2010). Food & Function 1: 149-55).
- Beta-Glucans + Taurodeoxycholic Acid → Beta Glucan-Taurodeoxycholic Acid Complex in the extracellular space. Binding of Betaglucans with Taurodeoxycholate, no gene assigned. PMID 17251929, 18302966. oxidized beta glucan forms binds the bile acids more effectively. beta glucan binds bile acids and leads to enhanced excretion, there by the 7-alpha hydroxylase pathway is activated laeding to increased cholesterol catabolism for synthesis of more bile acids (regulates cholesterol metabolism). however the decreased serum cholesterol levels are brought about by many other cumulative effects (water unstirred action of dieatary fibres, glycemic role etc) (PMID: 18302966, Gunness P, Gidley MJ. (2010). Food & Function 1: 149-55).
- Deoxycholate + Gums → Guar Gum-Deoxyxholic Acid Complex in the extracellular space. Binding of Guar Gums with Deoxyxholic Acid, no gene assigned. PMID 21611850, 7825524, 18302966. guar gum binds bile acids and leads to enhanced excretion, there by the 7-alpha hydroxylase pathway is activated laeding to increased cholesterol catabolism for synthesis of more bile acids (regulates cholesterol metabolism). however the decreased serum cholesterol levels are brought about by many other cumulative effects (water unstirred action of dieatary fibres, glycemic role etc) (PMID: 18302966, Gunness P, Gidley MJ. (2010). Food & Function 1: 149-55).
- Glycocholate + Gums → Guar Gum-Glycocholate Complex in the extracellular space. Binding of Guar Gums with Glycocholate, no gene assigned. PMID 21611850, 7825524, 18302966. guar gum binds bile acids and leads to enhanced excretion, there by the 7-alpha hydroxylase pathway is activated laeding to increased cholesterol catabolism for synthesis of more bile acids (regulates cholesterol metabolism). however the decreased serum cholesterol levels are brought about by many other cumulative effects (water unstirred action of dieatary fibres, glycemic role etc) (PMID: 18302966, Gunness P, Gidley MJ. (2010). Food & Function 1: 149-55).
- Taurocholic acid + Gums → Guar Gum-Taurocholic Acid Complex in the extracellular space. Binding of Guar Gums with Taurocholate, no gene assigned. PMID 21611850, 7825524, 18302966. guar gum binds bile acids and leads to enhanced excretion, there by the 7-alpha hydroxylase pathway is activated laeding to increased cholesterol catabolism for synthesis of more bile acids (regulates cholesterol metabolism). however the decreased serum cholesterol levels are brought about by many other cumulative effects (water unstirred action of dieatary fibres, glycemic role etc) (PMID: 18302966, Gunness P, Gidley MJ. (2010). Food & Function 1: 149-55).
- Proton + Deoxycholate + Pectin → Pectin-Deoxycholic Acid Complex in the extracellular space. Binding of Pectins with Deoxycholic Acid, no gene assigned. PMID 16925468, 12537466, 9808647, 18302966. pectin binds bile acids and leads to enhanced excretion, there by the 7-alpha hydroxylase pathway is activated laeding to increased cholesterol catabolism for synthesis of more bile acids (regulates cholesterol metabolism). however the decreased serum cholesterol levels are brought about by many other cumulative effects (water unstirred action of dieatary fibres, glycemic role etc) (PMID: 18302966, Gunness P, Gidley MJ. (2010). Food & Function 1: 149-55). pectin also binds more effeciently cholic acid.  one proton added to reactants for elemental balancing.
- Proton + Glycocholate + Pectin → Pectin-Glycocholate Complex in the extracellular space. Binding of Pectins with Glycocholate, no gene assigned. PMID 16925468, 12537466, 9808647, 18302966. pectin binds bile acids and leads to enhanced excretion, there by the 7-alpha hydroxylase pathway is activated laeding to increased cholesterol catabolism for synthesis of more bile acids (regulates cholesterol metabolism). however the decreased serum cholesterol levels are brought about by many other cumulative effects (water unstirred action of dieatary fibres, glycemic role etc) (PMID: 18302966, Gunness P, Gidley MJ. (2010). Food & Function 1: 149-55). pectin also binds more effeciently cholic acid. one proton added to reactants for elemental balancing.
- Proton + Taurocholic acid + Pectin → Pectin-Taurocholic Acid Complex in the extracellular space. Binding of Pectins with Taurocholate, no gene assigned. PMID 16925468, 12537466, 9808647, 18302966. pectin binds bile acids and leads to enhanced excretion, there by the 7-alpha hydroxylase pathway is activated laeding to increased cholesterol catabolism for synthesis of more bile acids (regulates cholesterol metabolism). however the decreased serum cholesterol levels are brought about by many other cumulative effects (water unstirred action of dieatary fibres, glycemic role etc) (PMID: 18302966, Gunness P, Gidley MJ. (2010). Food & Function 1: 149-55). pectin also binds more effeciently cholic acid. one proton added to reactants for elemental balancing.
- Glycocholate + Psyllium → Psillium-Glycocholic Acid Complex in the extracellular space. Binding of Psyllium with Glycocholate, no gene assigned. PMID 18302966. psyllium consists of two parts- arabinoxylan, which is a hemi-cellulose and beta-sitosterol. Psyllium binds bile acids and leads to enhanced excretion, there by the 7-alpha hydroxylase pathway is activated laeding to increased cholesterol catabolism for synthesis of more bile acids (regulates cholesterol metabolism). however the decreased serum cholesterol levels are brought about by many other cumulative effects (water unstirred action of dieatary fibres, glycemic role etc) (PMID: 18302966, Gunness P, Gidley MJ. (2010). Food & Function 1: 149-55).
- Taurocholic acid + Psyllium → Psyllium-Taurocholic Acid Complex in the extracellular space. Binding of Psyllium with Taurocholate, no gene assigned. PMID 18302966. psyllium consists of two parts- arabinoxylan, which is a hemi-cellulose and beta-sitosterol. Psyllium binds bile acids and leads to enhanced excretion, there by the 7-alpha hydroxylase pathway is activated laeding to increased cholesterol catabolism for synthesis of more bile acids (regulates cholesterol metabolism). however the decreased serum cholesterol levels are brought about by many other cumulative effects (water unstirred action of dieatary fibres, glycemic role etc) (PMID: 18302966, Gunness P, Gidley MJ. (2010). Food & Function 1: 149-55).
- Taurodeoxycholic Acid + Psyllium → Psyllium-Taurodeoxycholic Acid Complex in the extracellular space. Binding of Psyllium with Taurodeoxycholate, no gene assigned. PMID 18302966. psyllium consists of two parts- arabinoxylan, which is a hemi-cellulose and beta-sitosterol. Psyllium binds bile acids and leads to enhanced excretion, there by the 7-alpha hydroxylase pathway is activated laeding to increased cholesterol catabolism for synthesis of more bile acids (regulates cholesterol metabolism). however the decreased serum cholesterol levels are brought about by many other cumulative effects (water unstirred action of dieatary fibres, glycemic role etc) (PMID: 18302966, Gunness P, Gidley MJ. (2010). Food & Function 1: 149-55). Deoxycholic acid is a secondary bile salt for

Subsystem: Dietary fiber binding